MNXR117577: 23S rRNA (adenine(2503)-C(8))-methyltransferase

Reaction: S-adenosyl-L-homocysteine (MNXM1102167) + 5'-deoxyadenosine (MNXM1103313) + 8-methyladenine2503 in 23S rRNA (MNXM14389) + 2 an oxidized [2Fe-2S] ferredoxin (MNXM20146) + L-methionine (MNXM738804) = 2 S-adenosyl-L-methionine (MNXM1363767) + 2 a reduced [2Fe-2S] ferredoxin (MNXM21524) + adenine2503 in 23S rRNA (MNXM9906)
Mass and charge balanced.
Compounds:
- S-adenosyl-L-homocysteine (MNXM1102167; chebi:57856), C14H20N6O5S, charge 0, SMILES NC1=NC=NC2=C1N=CN2[C@@H]1O[C@H](CSCC[C@H]([NH3+])C(=O)[O-])[C@@H](O)[C@H]1O
- 5'-deoxyadenosine (MNXM1103313; chebi:17319), C10H13N5O3, charge 0, SMILES C[C@H]1O[C@@H](N2C=NC3=C2N=CN=C3N)[C@H](O)[C@@H]1O
- 8-methyladenine2503 in 23S rRNA (MNXM14389; metacycM:23S-rRNA-8-methyladenine2503), C11H13N5O10P2*2, charge -2, SMILES [*]OP(=O)([O-])OC[C@H]1O[C@@H](N2C(C)=NC3=C(N)N=CN=C32)[C@H](O)[C@@H]1OP(=O)([O-])O[*]
- an oxidized [2Fe-2S] ferredoxin (MNXM20146; metacycM:Oxidized-2Fe-2S-Ferredoxins), Fe2S2*8, charge 2, SMILES [*][*][Fe+3]1([*][*])[S-2][Fe+3]([*][*])([*][*])[S-2]1
- L-methionine (MNXM738804; chebi:57844), C5H11NO2S, charge 0, SMILES CSCC[C@H]([NH3+])C(=O)[O-]
- S-adenosyl-L-methionine (MNXM1363767; chebi:59789), C15H23N6O5S, charge 1, SMILES C[S+](CC[C@H]([NH3+])C(=O)[O-])C[C@H]1O[C@@H](N2C=NC3=C2N=CN=C3N)[C@H](O)[C@@H]1O
- a reduced [2Fe-2S] ferredoxin (MNXM21524; metacycM:Reduced-2Fe-2S-Ferredoxins), Fe2S2*8, charge 1, SMILES [*][*][Fe+2]1([*][*])[S-2][Fe+3]([*][*])([*][*])[S-2]1
- adenine2503 in 23S rRNA (MNXM9906; metacycM:23S-rRNA-adenine-2503), C10H11N5O10P2*2, charge -2, SMILES [*]OP(=O)([O-])OC[C@H]1O[C@@H](N2C=NC3=C(N)N=CN=C32)[C@H](O)[C@@H]1OP(=O)([O-])O[*]
EC numbers: 2.1.1.224 (23S rRNA (adenine(2503)-C(8))-methyltransferase)

The same reaction in each source database:
- MetaCyc RXN-12465: 2 S-adenosyl-L-methionine + adenine2503 in 23S rRNA + 2 a reduced [2Fe-2S] ferredoxin => S-adenosyl-L-homocysteine + L-methionine + 5'-deoxyadenosine + 8-methyladenine2503 in 23S rRNA + 2 an oxidized [2Fe-2S] ferredoxin
- ModelSEED rxn46475: 2 S-Adenosyl-L-methionine + 23S-rRNA-adenine-2503 + 2 Reduced-2Fe-2S-Ferredoxins = S-Adenosyl-homocysteine + L-Methionine + 5'-Deoxyadenosine + 23S-rRNA-8-methyladenine2503 + 2 Oxidized-2Fe-2S-Ferredoxins
